Possible Homo sapiens genes, matched automatically to the figure's text: CCL17, TLR9, MB, EPO, APP, IL13RA1, NLRC4, NOD2, NLRP3, NLRP12, RB1, TAP2, PSMB9, IRF2, TAP1, CCL3, BOLA1, BMF
Possible Mus musculus genes, matched automatically to the figure's text: Ccl17, Tlr9, Mb, Il1, Pd, Il1b, Lar, Epo, App, ap, Il13ra1, Nlrc4, Nod2, Nlrp3, Nlrp12, Rb1, Tap2, Psmb9, Irf2, Tap1, Poo, Ccl3, Bola1, Bmf, Ngf

Caption: 48 genes clustered into two major networks associated with immune dysregulation. Panel A, antigen presentation and cell-mediated and humoral immune response pathway. Significantly associated genes are highlighted in dark blue. Panel B, cell signaling and interaction, cellular movement, and hematological system development and function pathway. Significantly associated genes are highlighted in dark green. For both panels, genes or gene products are represented as nodes (shapes; see legend) that represent the functional class of the gene product. Relationship between genes is presented as solid lines with arrows (direct activation) and arrows point to the element on which an action is performed. All relationships (or lines) are supported by at least 1 reference (numbers of references in parentheses). Annotation of relationship (labels) between the nodes: A – activation, E - expression, I – inhibition, MB - group/complex membership, PD - Protein-DNA binding, PP - protein-protein binding.
Paper: An Update on the Genetics of Atopic Dermatitis: Scratching the Surface in 2009. Kathleen C. Barnes. J Allergy Clin Immunol. ;125(1):16-31. PMC2874322, F4
Pathway figure: An Update on the Genetics of Atopic Dermatitis: Scratching the Surface in 2009
